Caption: Observed fates of glucose and glutamine-derived carbon in breast cancer cells. The inner dashed box represents mitochondrial reactions. 1 glucose transporter; 2 hexokinase; 3 phosphoglucomutase; 4 aldolase; 5 lactate dehydrogenase; 6 alanine amino transferase; 7 glucose/hexosamine pathway; 8 pentose phosphate pathway: oxidative branch; 9 pentose phosphate pathway: non-oxidative branch ; 10, pyrimidine nucleotide synthesis; 11 hexosamine pathway; 12 glycogen synthesis; 13 phosphoglycerate dehydrogenase; 14 glycerol-3-phosphate dehydrogenase 15 pyruvate dehydrogenase; 16 pyruvate carboxylase; 17 citrate synthase; 18, 18′ malate dehydrogenase; 19,19′ aspartate aminotransferase; 20 malic enzyme; 21 glutaminase; 22 ATP-dependent citrate lyase; 23 fatty acid synthesis; 24 purine biosynthesis.
Paper: Probing the metabolic phenotype of breast cancer cells by multiple tracer Stable Isotope Resolved Metabolomics. Andrew N. Lane, et al. Metab Eng. ;43(Pt B):125-136. PMC5540847, F1
Pathway figure: Probing the metabolic phenotype of breast cancer cells by multiple tracer Stable Isotope Resolved Metabolomics
